MNXR118809: ginsenosidase type I

Reaction: a protopanaxadiol-type ginsenoside with a single glucosyl residue at position 20 + monosaccharide = a protopanaxadiol-type ginsenoside with two glycosyl residues at position 20 + H2O
Not balanced or not checked.
EC numbers: 3.2.1.193 (ginsenosidase type I); 3.2.1.195 (20-O-multi-glycoside ginsenosidase)

The same reaction in each source database:
- MetaCyc RXN-14623: a protopanaxadiol-type ginsenoside with two glycosyl residues at position 20 + H2O => a protopanaxadiol-type ginsenoside with a single glucosyl residue at position 20 + a monosaccharide
